PumI, Oxidoreductase (MITE MITE0000097; uniprot UPI000D213889, genpept AVT42378.1)

Organism: Streptomyces sp.
Cluster: pseudouridimycin (MIBiG BGC0001476)
Entry pending

Reaction 1: oxidation
  O=c1[nH]cc([C@@H]2O[C@H](CO)[C@@H](O)[C@H]2O)c(=O)[nH]1 => O=C[C@H]1O[C@@H](c2c[nH]c(=O)[nH]c2=O)[C@H](O)[C@@H]1O
  reaction SMARTS: [#8:1]-[#6:2]/[#6@@:3]1-[#6@@:8](\[#8:9])-[#6@@:6](\[#8:7])-[#6@:5](/[#6:10]2:[#6:16](=[#8:17]):[#7:15]:[#6:13](=[#8:14]):[#7:12]:[#6:11]:2)-[#8:4]-1>>[#8:9]\[#6@:8]1-[#6@@:6](\[#8:7])-[#6@:5](/[#6:10]2:[#6:16](=[#8:17]):[#7:15]:[#6:13](=[#8:14]):[#7:12]:[#6:11]:2)-[#8:4]-[#6@@:3]-1/[#6:2]=[#8:1]
  evidence: Knock-out studies; doi:10.1016/j.chembiol.2018.02.008

References: doi:10.1016/j.chembiol.2018.02.008